Reactions recorded in ECMDB (Escherichia coli K-12 MG1655)

alpha-Ketoisovaleric acid + Acetyl-CoA + Water + a-Ketoisovaleric acid <=> 2-Isopropylmalic acid + Coenzyme A + Hydrogen ion (R01213; PMID 21988831)
Phosphoenolpyruvic acid => Water + 2-Phosphoglyceric acid (PW_R002932)
2-Phosphoglyceric acid <=> Water + Phosphoenolpyruvic acid (PW_R003674)
Phosphoenolpyruvic acid + Adenosine monophosphate + Phosphate + 2 Hydrogen ion => Adenosine triphosphate + Water + Pyruvic acid (PW_R002640)
Water + Adenosine triphosphate + Pyruvic acid => Adenosine monophosphate + Phosphate + 2 Hydrogen ion + Phosphoenolpyruvic acid (PW_R003675)
Phosphoenolpyruvic acid + Adenosine diphosphate + Hydrogen ion + ADP => Adenosine triphosphate + Pyruvic acid (PW_R002641)
Adenosine triphosphate + L-Aspartic acid + Ammonia => Adenosine monophosphate + L-Asparagine + Pyrophosphate (PW_R002642)
Adenosine triphosphate + L-Aspartic acid + L-Glutamine + Water => Adenosine monophosphate + Pyrophosphate + L-Asparagine + L-Glutamic acid + L-Glutamate (PW_R002643)
L-Aspartic acid + Oxoglutaric acid => Oxalacetic acid + L-Glutamic acid + L-Glutamate (PW_R002644)
Diaminopimelic acid + Adenosine triphosphate + UDP-N-Acetylmuramoyl-L-alanyl-D-glutamate => ADP + Hydrogen ion + Phosphate + UDP-N-Acetylmuramoyl-L-alanyl-D-glutamyl-meso-2,6-diaminoheptanedioate (PMID 21988831)
L-Glutamic acid + Oxalacetic acid + L-Glutamate => L-Aspartic acid + Oxoglutaric acid (PW_R002667)
L-Aspartic acid + Water + Oxygen => Oxalacetic acid + Ammonia + Hydrogen peroxide (PW_R002645)
L-Aspartic acid + Oxygen => Hydrogen peroxide + Hydrogen ion + Iminoaspartic acid (PW_R003007)
L-Aspartic acid => Fumaric acid + Ammonia (PW_R002646)
L-Aspartic acid => Fumaric acid + Ammonium (PW_R002668)
Guanosine triphosphate + Inosinic acid + L-Aspartic acid => Guanosine diphosphate + Phosphate + N(6)-(1,2-dicarboxyethyl)AMP (PW_R002648)
Inosinic acid + L-Aspartic acid + Guanosine triphosphate => Guanosine diphosphate + Phosphate + 2 Hydrogen ion + N(6)-(1,2-dicarboxyethyl)AMP + Adenylsuccinic acid (PW_R003424)
Adenosine triphosphate + Citrulline + L-Aspartic acid => Pyrophosphate + Adenosine monophosphate + Argininosuccinic acid (PW_R002649)
L-Aspartic acid => N-carbamoyl-L-aspartate (PW_R002650)
N(6)-(1,2-dicarboxyethyl)AMP => Fumaric acid + Adenosine monophosphate (PW_R002651)
D-Alanyl-D-alanine + Adenosine triphosphate + UDP-N-Acetylmuramoyl-L-alanyl-D-glutamyl-meso-2,6-diaminoheptanedioate => ADP + Hydrogen ion + Phosphate + UDP-N-Acetylmuramoyl-L-alanyl-D-glutamyl-6-carboxy-L-lysyl-D-alanyl-D-alanine (R04617; PMID 21988831)
Argininosuccinic acid => Fumaric acid + L-Arginine (PW_R002652)
Pyruvic acid + L-Glutamic acid + L-Glutamate => Oxoglutaric acid + L-Alanine (PW_R002660)
L-Cysteine + an [L-cysteine desulfurase] L-cysteine persulfide => an [L-cysteine desulfurase] L-cysteine persulfide + L-Alanine (PW_R002661)
L-Valine + Pyruvic acid => L-Alanine + a-Ketoisovaleric acid (PW_R002662)
a-Ketoisovaleric acid + L-Glutamic acid + L-Glutamate => Oxoglutaric acid + L-Valine (PW_R002663)
Isovaleric acid + L-Glutamic acid + L-Glutamate => Oxoglutaric acid + L-Valine (PW_R002886)
3-Methyl-2-oxovaleric acid + L-Glutamic acid + L-Glutamate => Oxoglutaric acid + L-Valine (PW_R003714)
D-Alanine + Water + Quinone => Ammonium + Pyruvic acid + Hydroquinone (PW_R002664)
Phenylpyruvic acid + Ammonia + cytochrome c nitrite reductase <=> D-Phenylalanine + Water + cytochrome c nitrite reductase (PW_R003457)
D-Alanine + Water + an electron-transfer quinone => Ammonium + Pyruvic acid + electron-transfer quinol (PW_R003733)
Undecaprenyl phosphate + UDP-N-Acetylmuramoyl-L-alanyl-D-glutamyl-6-carboxy-L-lysyl-D-alanyl-D-alanine => Undecaprenyl-diphospho-N-acetylmuramoyl-L-alanyl-D-glutamyl-meso-2,6-diaminopimeloyl-D-alanyl-D-alanine + Uridine 5'-monophosphate (PMID 21988831)
L-Glutamic acid + Acetyl-CoA + L-Glutamate => Coenzyme A + Hydrogen ion + N-Acetylglutamic acid (PW_R002670)
N-Acetylglutamic acid + Adenosine triphosphate => Adenosine diphosphate + N-Acetyl-L-glutamyl 5-phosphate + ADP (PW_R002671)
N-Acetyl-L-glutamyl 5-phosphate + NADPH + Hydrogen ion => N-acetyl-L-glutamate + Phosphate + NADP (PW_R002672)
N-acetyl-L-glutamate + L-Glutamic acid + L-Glutamate => Oxoglutaric acid + N-Acetylornithine (PW_R002673)
N-Acetylornithine + Water => Acetic acid + L-Ornithine monochlorohydrate/ornithine (PW_R002674)
N-Acetylornithine + Water => Ornithine + Acetic acid (PW_R002694)
N-Acetyl-L-glutamate 5-semialdehyde + L-Glutamic acid + L-Glutamate => Oxoglutaric acid + N-Acetylornithine (PW_R002675)
Ornithine + Carbamoylphosphate => Phosphate + Hydrogen ion + Citrulline (PW_R002676)
Hydrogen carbonate + Water + L-Glutamine + 2 Adenosine triphosphate => 2 Adenosine diphosphate + Phosphate + L-Glutamic acid + 2 Hydrogen ion + Carbamoylphosphate + 2 ADP + L-Glutamate (PW_R002677)
L-Arginine + Succinyl-CoA => Coenzyme A + Hydrogen ion + N2-succinyl-L-arginine (PW_R002678)
Adenosine triphosphate + D-Glutamic acid + UDP-N-Acetylmuramoyl-L-alanine <=> ADP + Hydrogen ion + Phosphate + UDP-N-Acetylmuramoyl-L-alanyl-D-glutamate (R02783; PMID 21988831)
N2-succinyl-L-arginine + 2 Water + 2 Hydrogen ion => Carbon dioxide + 2 Ammonium + N2-Succinyl-L-ornithine (PW_R002679)
N2-Succinyl-L-ornithine + Oxoglutaric acid => L-Glutamic acid + N2-Succinyl-L-glutamic acid 5-semialdehyde + L-Glutamate (PW_R002680)
N2-Succinyl-L-glutamic acid 5-semialdehyde + Water + NAD => 2 Hydrogen ion + NADH + N2-succinylglutamate (PW_R002681)
N2-succinylglutamate + Water => L-Glutamic acid + Succinic acid + L-Glutamate (PW_R002682)
L-Arginine + Hydrogen ion + Carbon dioxide => Agmatine (PW_R002683)
Putrescine + Adenosine triphosphate + L-Glutamic acid + L-Glutamate => Phosphate + Adenosine diphosphate + Hydrogen ion + gamma-Glutamyl-L-putrescine + ADP (PW_R002685)
gamma-Glutamyl-L-putrescine + Oxygen + Water => 4-(γ-glutamylamino)butanal + Ammonium + Hydrogen peroxide (PW_R002686)
4-(γ-glutamylamino)butanal + Water + NADP => 4-(Glutamylamino) butanoate + 2 Hydrogen ion + NADPH (PW_R002687)
4-(Glutamylamino) butanoate + Water => L-Glutamic acid + gamma-Aminobutyric acid + L-Glutamate (PW_R002688)
Uridine diphosphate-N-acetylglucosamine + Undecaprenyl-diphospho-N-acetylmuramoyl-L-alanyl-D-glutamyl-meso-2,6-diaminopimeloyl-D-alanyl-D-alanine => Hydrogen ion + Undecaprenyl-diphospho-N-acetylmuramoyl-(N-acetylglucosamine)-L-alanyl-D-glutamyl-meso-2,6-diaminopimeloyl-D-alanyl-D-alanine + Uridine 5'-diphosphate (R05032; PMID 21988831)
Putrescine + Oxoglutaric acid => L-Glutamic acid + 4-Aminobutyraldehyde + L-Glutamate (PW_R002689)
gamma-Aminobutyric acid + Oxoglutaric acid => Succinic acid semialdehyde + L-Glutamic acid + L-Glutamate (PW_R002691)
Succinic acid semialdehyde + Water + NADP => NADPH + 2 Hydrogen ion + Succinic acid (PW_R002692)
Ornithine + Hydrogen ion => Putrescine + Carbon dioxide (PW_R002695)
L-ascorbate 6-phosphate + Water + L-Ascorbate 6-phosphate => 3-keto-L-gulonate 6-phosphate + 3-Keto-L-gulonate 6-phosphate (PW_R002696)
3-Dehydro-L-gulonate + Adenosine triphosphate => 3-keto-L-gulonate 6-phosphate + Adenosine diphosphate + Hydrogen ion + 3-Keto-L-gulonate 6-phosphate + ADP (PW_R002697)
L-Threo-2-pentulose + Adenosine triphosphate => Xylulose 5-phosphate + Adenosine diphosphate + ADP (PW_R003849)